Ms4a4b: innate immunity interactions
Curated in InnateDB. Organism: Mus musculus.

Complex of 3 interactors (physical association; Ms4a4b dna). electrophoretic mobility supershift assay, T cell, PMID 22595231; chromatin immunoprecipitation assay, T cell, PMID 22595231